Molephantin
KEGG compound C09512

Properties:
* Formula: C19H22O6
* Exact mass: 346.1416
* Mol weight: 346.3744

Classification:
* Phytochemical compounds > Terpenoids > Sesquiterpenoids (C15) > Germacrenes

Cross-references:
* CAS: 50656-66-1
* PubChem: 11703
* ChEBI: 6962
* KNApSAcK: C00003333
* 3DMET: B03035
* NIKKAJI: J9.746B
